Pathway figure: Cartoon presentation of proposed cellular and molecular mechanisms for the synergistic effects of ATO/AA combination treatment
Paper: Ascorbic Acid Sensitizes Colorectal Carcinoma to the Cytotoxicity of Arsenic Trioxide via Promoting Reactive Oxygen Species-Dependent Apoptosis and Pyroptosis. Wei Tian, et al. Front Pharmacol. 2020;11:123. PMC7047232, F6
Automatic matches of the figure's words to Homo sapiens gene names (unchecked): BCL2, IL1B, CASP9

Caption: Cartoon presentation of proposed cellular and molecular mechanisms for the synergistic effects of ATO/AA combination treatment. AA and ATO enter the colorectal cancer cells and induce overproduction of ROS that in turn activates the mitochondrial apoptotic pathway with increased expression of Bax and caspase-3 and decreased expression of Bcl-2. On the other hand, AA and ATO activate pyroptosis signaling by increasing caspase-1 and releasing IL-1β and IL-18. AA sensitizes ATO-induced apoptosis and pyroptosis by ROS-dependent oxidative stress in colon cancer cells.
